Regulatory module: Module M43: response to toxic substance
Species: Bacillus subtilis subsp. subtilis str. 168
Database: Abasy Atlas
Enriched processes: response to toxic substance (GO:0009636, q = 6.7e-06); aromatic compound catabolic process (GO:0019439, q = 2.3e-06)
Method: natural decomposition of the regulatory network into locally independent modules

Genes:
- azoR1
- catD: oxidoreductase
- catE: catechol-2,3-dioxygenase
- yodB: ArsR family transcriptional regulator
- yodC: NAD(P)H nitroreductase
- yvaP: HTH-type transcriptional regulator YvaP
